Pathway figure: Schematic diagram illustrates the cellular signaling pathways involving FAK
Paper: Targeting Focal Adhesion Kinase in Lung Diseases: Current Progress and Future Directions. Ziyu Wan, et al. Biomolecules. 2025 Sep;15(9). PMC12467356, F1
Text mining of the figure suggests these Homo sapiens genes: EGFR, SRC, PRR3, GRB2, MDM2

Caption: The schematic diagram illustrates the cellular signaling pathways involving FAK. It depicts the structure of FAK, highlighting the N-terminal FERM domain, which serves as the interaction site for integrins, growth factor receptors, and other molecules. The central kinase domain functions as the catalytic domain of the enzyme. The C-terminal region is identified as the protein interaction domain. Notably, Y397 serves as the primary site of autophosphorylation for FAK and is also crucial for mediating interactions with Src. The lower portion of the diagram illustrates the downstream signaling pathways regulated by FAK. FAK interacts with p53, facilitating FERM-mediated nuclear translocation of FAK and its subsequent binding to p53. This interaction promotes the binding of p53 to Mdm2, leading to the degradation of p53 through the ubiquitin-dependent pathway and the inhibition of apoptosis. Additionally, the FAK/Rac/JNK pathway is involved in the regulation of gene expression, while the FAK/MAPK pathway is critical for controlling cell proliferation and cell cycle regulation
